Network: Methionine degradation
KEGG network element N01607, Homo sapiens
Type: Reference

Definition
Met -- MAT >> (GNMT,DNMT) >> AHCY -> Hcy+Adenosine

Steps
Step 1: Met (L-Methionine) is converted or moved to Hcy+Adenosine (L-Homocysteine+Adenosine) by MAT (MAT2B, MAT1A, MAT2A), then (GNMT,DNMT) (GNMT, DNMT1, DNMT3A, DNMT3B), then AHCY (AHCYL1, AHCY, AHCYL2).

Metabolites
- L-Methionine (C00073)
- L-Homocysteine (C00155)
- Adenosine (C00212)

Genes
- MAT2B; methionine adenosyltransferase 2B (GeneID 27430)
- MAT1A; methionine adenosyltransferase 1A (GeneID 4143)
- MAT2A; methionine adenosyltransferase 2A (GeneID 4144)
- GNMT; glycine N-methyltransferase (GeneID 27232)
- DNMT1; DNA methyltransferase 1 (GeneID 1786)
- DNMT3A; DNA methyltransferase 3 alpha (GeneID 1788)
- DNMT3B; DNA methyltransferase 3 beta (GeneID 1789)
- AHCYL1; adenosylhomocysteinase like 1 (GeneID 10768)
- AHCY; adenosylhomocysteinase (GeneID 191)
- AHCYL2; adenosylhomocysteinase like 2 (GeneID 23382)

Network maps
- Methionine metabolism (nt06030)

Pathways
- Cysteine and methionine metabolism (hsa00270)

References
- Brosnan JT and Brosnan ME. The sulfur-containing amino acids: an overview. J Nutr 136:1636S-1640S (2006) doi:10.1093/jn/136.6.1636S
- Finkelstein JD and Martin JJ. Homocysteine. Int J Biochem Cell Biol 32:385-9 (2000) doi:10.1016/s1357-2725(99)00138-7
